Cycloate
KEGG compound C18780

Properties:
Formula: C11H21NOS
Exact mass: 215.1344
Mol weight: 215.3555

Classification:
Pesticides > Pesticides > Herbicides > Thiocarbamate herbicides

Cross-references:
CAS: 1134-23-2
PubChem: 124489454
ChEBI: 81955
